salvage pathways of pyrimidine ribonucleotides
Organism: Saccharomyces cerevisiae S288C
Type: Gene Ontology causal activity model
Gene products: CDD1, FCY1, FUR1, URA6, URH1, URK1, YNK1

Steps, upstream to downstream:
1. cytidine deaminase activity, enabled by CDD1 [automatically integrated combinatorial: GO_REF:0000123]
   water + hydron + cytidine => uridine + ammonium [GO_REF:0000123]
   occurs in: cytosol [GO_REF:0000123]
   part of: pyrimidine ribonucleotide salvage [GO_REF:0000123]
   provides input for step 3 (URH1 uridine nucleosidase activity) [automatically integrated combinatorial: GO_REF:0000123]; step 2 (URK1 uridine kinase activity) [automatically integrated combinatorial: GO_REF:0000123]

2. uridine kinase activity, enabled by URK1 [automatically integrated combinatorial: GO_REF:0000123]
   uridine + ATP(4-) => hydron + ADP(3-) + uridine 5'-monophosphate(2-) [GO_REF:0000123]
   occurs in: cytosol [GO_REF:0000123]
   part of: pyrimidine ribonucleotide salvage [GO_REF:0000123]

3. uridine nucleosidase activity, enabled by URH1 [automatically integrated combinatorial: GO_REF:0000123]
   water + uridine => uracil + D-ribofuranose [GO_REF:0000123]
   occurs in: cytosol [GO_REF:0000123]
   part of: pyrimidine ribonucleotide salvage [GO_REF:0000123]
   provides input for step 9 (FUR1 uracil phosphoribosyltransferase activity) [automatically integrated combinatorial: GO_REF:0000123]

4. uridine kinase activity, enabled by URK1 [automatically integrated combinatorial: GO_REF:0000123]
   cytidine + GTP(4-) => hydron + GDP(3-) + cytidine 5'-monophosphate(2-) [GO_REF:0000123]
   occurs in: cytosol [GO_REF:0000123]
   part of: pyrimidine ribonucleotide salvage [GO_REF:0000123]
   provides input for step 5 (URA6 obsolete (d)CMP kinase activity) [automatically integrated combinatorial: GO_REF:0000123]

5. obsolete (d)CMP kinase activity, enabled by URA6 [automatically integrated combinatorial: GO_REF:0000123]
   ATP(4-) + cytidine 5'-monophosphate(2-) => ADP(3-) + CDP(3-) [GO_REF:0000123]
   occurs in: cytosol [GO_REF:0000123]
   part of: pyrimidine ribonucleotide salvage [GO_REF:0000123]
   provides input for step 6 (YNK1 nucleoside diphosphate kinase activity) [automatically integrated combinatorial: GO_REF:0000123]

6. nucleoside diphosphate kinase activity, enabled by YNK1 [automatically integrated combinatorial: GO_REF:0000123]
   ATP(4-) + CDP(3-) => CTP(4-) + ADP(3-) [GO_REF:0000123]
   occurs in: cytosol [GO_REF:0000123]
   part of: pyrimidine ribonucleotide salvage [GO_REF:0000123]

7. uridine nucleosidase activity, enabled by URH1 [automatically integrated combinatorial: GO_REF:0000123]
   water + cytidine => cytosine + D-ribofuranose [GO_REF:0000123]
   occurs in: cytosol [GO_REF:0000123]
   part of: pyrimidine ribonucleotide salvage [GO_REF:0000123]
   provides input for step 8 (FCY1 obsolete 5-fluorocytosine deaminase activity) [automatically integrated combinatorial: GO_REF:0000123]

8. obsolete 5-fluorocytosine deaminase activity, enabled by FCY1 [automatically integrated combinatorial: GO_REF:0000123]
   water + hydron + cytosine => uracil + ammonium [GO_REF:0000123]
   occurs in: cytosol [GO_REF:0000123]
   part of: pyrimidine ribonucleotide salvage [GO_REF:0000123]
   provides input for step 9 (FUR1 uracil phosphoribosyltransferase activity) [automatically integrated combinatorial: GO_REF:0000123]

9. uracil phosphoribosyltransferase activity, enabled by FUR1 [automatically integrated combinatorial: GO_REF:0000123]
   uracil + 5-O-phosphonato-alpha-D-ribofuranosyl diphosphate(5-) => diphosphoric acid + uridine 5'-monophosphate(2-) [GO_REF:0000123]
   occurs in: cytosol [GO_REF:0000123]
   part of: pyrimidine ribonucleotide salvage [GO_REF:0000123]